# receptor-type tyrosine-protein phosphatase U
KEGG ortholog K16662
Symbol: PTPRU
EC: 3.1.3.48

[Functional classification]
* KEGG Orthology (KO) > Brite Hierarchies > Protein families: metabolism > Protein phosphatases and associated proteins
* KEGG Orthology (KO) > Brite Hierarchies > Protein families: signaling and cellular processes > Cell adhesion molecules
* Enzymes > 3. Hydrolases > 3.1  Acting on ester bonds > 3.1.3  Phosphoric-monoester hydrolases > 3.1.3.48  protein-tyrosine-phosphatase
* Protein phosphatases and associated proteins > Protein tyrosine phosphatases (PTPs) > Class I PTPs (Classical) > Receptor PTPs
* Cell adhesion molecules > Immunoglobulin superfamily > Type II RPTP family

[Genes in model organisms]
* Homo sapiens (human): PTPRU
* Mus musculus (house mouse): Ptpru
* Rattus norvegicus (rat): Ptpru
* Danio rerio (zebrafish): ptprub, ptprua

[Cross-references]
* GO: 0005001

[References]
* Avraham S et al. Characterization and chromosomal localization of PTPRO, a novel receptor protein tyrosine phosphatase, expressed in hematopoietic stem cells. Gene 204:5-16 (1997) PMID:9434160
* Yan HX et al. Physical and functional interaction between receptor-like protein tyrosine phosphatase PCP-2 and beta-catenin. Biochemistry 41:15854-60 (2002) doi:10.1021/bi026095u
